Relevant pathways in B
Endogenous superoxide is a key effector of the oxygen sensitivity of a model obligate anaerobe. Zheng Lu, et al. Proc Natl Acad Sci U S A. 2018 Apr 3;115(14):E3266-E3275. PMC5889672, F1

Relevant pathways in B. thetaiotaomicron metabolism. Shown in brackets are enzymes that lose activity when cells are transferred to oxic conditions. Fumarase is critical for the redox-balancing branch of central metabolism, while PFOR initiates the energy-conserving dissimilation of pyruvate. Lower-flux pathways are represented by dashed lines. Rpe is needed for oxidative flux through the pentose-phosphate pathway; IPMI is necessary for leucine synthesis, and aconitase serves a biosynthetic role in the generation of the α-ketoglutarate family of amino acids. Not depicted: Pdf is essential for the maturation of nascent polypeptides. Acn, aconitase; Fum, fumarase; αKG, alpha-ketoglutarate; PEP, phosphoenolpyruvate; OAA, oxaloacetic acid.
